Relations of Homo sapiens CIDECP1 in Comparative Toxicogenomics Database, through Pathway Commons
Pathway Commons computed the links between genes from records about chemicals. Many just mean that two genes share a chemical or a treatment in the cited papers.

CIDECP1 has its expression controlled by INS [PMID 28628672].
CIDECP1 is affected by 3-isobutyl-1-methyl-7H-xanthine [PMID 28628672]; Copper [PMID 24690739]; N,N-diethyl-m-toluamide [PMID 28991164]; aflatoxin B1 [PMID 27153756]; aristolochic acid A [PMID 33212167]; bisphenol A [PMID 30903817]; cisplatin [PMID 27392435]; dexamethasone [PMID 25047013, 28628672]; disulfiram [PMID 24690739]; doxorubicin [PMID 29803840]; fipronil [PMID 28991164]; indometacin [PMID 28628672]; ketoconazole [PMID 36621641]; paracetamol [PMID 29067470]; perfluorooctanoic acid [PMID 36326898]; sunitinib [PMID 31533062].